Causal activity model. Organism: Xenopus laevis.

1. activity of six1.L [PMID 42290293]
   part of: embryonic neurocranium morphogenesis [PMID 42290293]

Gene products: six1.L

Model: six1.L involved in neurocranium development in Xenopus